Organism: Homo sapiens

Regulation collected from pathway and interaction resources:
1. MYC (Myc proto-oncogene protein) activates [this gene product] [SPIKE; PMID 17093053]

Intercellular roles and location: intracellular

Target: SDF2L1
Identifier: Q9HCN8
Protein name: Stromal cell-derived factor 2-like protein 1